Regulon: Glycine regulon
Organism: Caulobacter sp. K31
Source: RegPrecise 3
Regulator type: RNA regulatory element
Size: 7 genes in 2 operons
Method: comparative genomics reconstruction; positions are relative to the first gene's start codon
Biological process: Glycine metabolism
Effector: Glycine
Regulator family: RF00504
Regulog: Glycine - Caulobacterales

Regulated operons:
Operon omp-COG2355
  Element: GCGTCGAAACGCTGG... at -415 (score 45.5)
  omp (Caul_2543): TonB-dependent receptor
  COG2355 (Caul_2542): Dipeptidase
Operon gcvT-gcvH-Caul_4385-gcvP1-gcvP2
  Element: CTCGACCCACGCGGG... at -245 (score 50.4); GTTTAGGAACGCTGG... at -157 (score 52.5)
  gcvT (Caul_4387): Aminomethyltransferase (glycine cleavage system T protein) (EC 2.1.2.10)
  gcvH (Caul_4386): Glycine cleavage system H protein
  Caul_4385: hypothetical protein
  gcvP1 (Caul_4384): Glycine dehydrogenase [decarboxylating] (glycine cleavage system P1 protein) (EC 1.4.4.2)
  gcvP2 (Caul_4383): Glycine dehydrogenase [decarboxylating] (glycine cleavage system P2 protein) (EC 1.4.4.2)
